hsa-miR-4515
Mus musculus, miRTarBase

Content: experimentally tested microRNA to target interactions; genes are those of the organism named

Weak evidence from HITS-CLIP聽, PMID 24038734 (2):
Map4, Tnfrsf10b
